Organism: Escherichia coli K-12 MG1655
EC: 3.1.1.-
General function: lipid catabolic process
Specific function: Probable lipid hydrolase.

Gene Ontology:
Function: cellular response to DNA damage stimulus; hydrolase activity; lipid catabolic process

Protein: Uncharacterized protein YjjU (yjjU, b4377, UniProt P39407)